Ligand: EG01377
Type: synthetic organic

Targets:
1. neuropilin 1 [NRP1] (competitive, selective; pKd 5.9; human; PMID 29648813)
2. neuropilin 1 [NRP1] (competitive, selective; pIC50 6.2; human; PMID 29648813)